Grik2 (splice variant a and b)-Grik5 complex
Organism: Mus musculus
Source: CORUM 5.0

Subunits:
- Grik2
- Grik5